Lpl, lipoprotein lipase (Rattus norvegicus)
===========================================

Lipid-related gene in the LIPID MAPS Proteome Database (LMP012414). Gene ID 24539. UniProt Q06000.

Alternate names: lipoprotein lipase;
Map Location: 16p14
EC Number: 3.1.1.34
Summary: lipase that hydrolyzes triglycerides; may be involved in the development of development of hypertriglyceridemia [RGD, Feb 2006]
Catalytic Activity: Triacylglycerol + H(2)O = diacylglycerol + a carboxylate.
Function: The primary function of this lipase is the hydrolysis of triglycerides of circulating chylomicrons and very low density lipoproteins (VLDL). Binding to heparin sulfate proteogylcans at the cell surface is vital to the function. The apolipoprotein, APOC2, acts as a coactivator of LPL activity in the presence of lipids on the luminal surface of vascular endothelium (By similarity)
Induction: Induced by insulin. Inhibited by isoproterenol
Ptm: Tyrosine nitration after lipopolysaccharide (LPS) challenge down-regulates the lipase activity
Similarity: Belongs to the AB hydrolase superfamily. Lipase family
Similarity: Contains 1 PLAT domain. {ECO:0000255 PROSITE- ProRule:PRU00152}.
Subcellular Location: Cell membrane ; Lipid-anchor, GPI-anchor {ECO:0000250}. Secreted . Note=Locates to the plasma membrane of microvilli of hepatocytes with triacyl- glycerol-rich lipoproteins (TRL). Some of the bound LPL is then internalized and located inside non-coated endocytic vesicles (By similarity)
Subunit: Homodimer (By similarity). Interacts with APOC2; the interaction activates LPL activity in the presence of lipids. Interacts with GPIHBP1 (By similarity)
KEGG pathways: Alzheimer's disease; Glycerolipid metabolism; PPAR signaling pathway
Reactome pathways: Chylomicron-mediated lipid transport; Developmental Biology; Disease; Diseases associated with visual transduction; Lipid digestion, mobilization, and transport; Lipoprotein metabolism; Metabolism; Metabolism of lipids and lipoproteins; Retinoid metabolism and transport; Signal Transduction; Transcriptional regulation of white adipocyte differentiation; Visual phototransduction
GO function: heparin binding (IEA); lipoprotein lipase activity (IDA); triglyceride binding (IDA)
GO process: lipid catabolic process (IDA); positive regulation of cholesterol storage (IEA); positive regulation of macrophage derived foam cell differentiation (IEA); positive regulation of sequestering of triglyceride (IEA); response to cold (IEP); response to drug (IEP); triglyceride biosynthetic process (IMP); triglyceride catabolic process (IEA); triglyceride homeostasis (IEA)
GO component: anchored component of membrane (IEA); cell surface (IEA); chylomicron (IEA); extracellular matrix (IDA); extracellular vesicular exosome (IEA); plasma membrane (IEA); very-low-density lipoprotein particle (IEA)
Domains: Alpha/Beta hydrolase fold; Lipase, N-terminal; Lipase/lipooxygenase, PLAT/LH2; Lipoprotein lipase; Lipoprotein_lipase_LIPH; PLAT/LH2 domain; Triacylglycerol lipase family